MYC amplification
KEGG variant 4609v1, Homo sapiens
Type: 
Gene: MYC  myc proto-oncogene protein isoform 1

[Networks]
- Cell cycle (cancer) (nt06230)
- Small cell lung cancer (nt06267)

[Diseases]
- Small cell lung cancer (H00013)

[References]
- Salgia R and Skarin AT. Molecular abnormalities in lung cancer. J Clin Oncol 16:1207-17 (1998) PMID:9508209
- Osada H and Takahashi T. Genetic alterations of multiple tumor suppressors and oncogenes in the carcinogenesis and progression of lung cancer. Oncogene 21:7421-34 (2002) doi:10.1038/sj.onc.1205802
- Meuwissen R and Berns A. Mouse models for human lung cancer. Genes Dev 19:643-64 (2005) doi:10.1101/gad.1284505
